NADPH:quinone reductase
Rhea reaction RHEA:85243

Enzyme classification: EC 1.6.5.5, NADPH:quinone reductase
Equation: 2 1,2-naphthoquinone + NADPH + H(+) = 2 1,2-naphthosemiquinone + NADP(+)
Left side:
- 2 x 1,2-naphthoquinone: CHEBI:34055; formula C10H6O2, charge 0; SMILES O=C1C=Cc2ccccc2C1=O
- NADPH [NADPH(4−)]: CHEBI:57783; formula C21H26N7O17P3, charge -4; SMILES NC(=O)C1=CN([C@@H]2O[C@H](COP(=O)([O-])OP(=O)([O-])OC[C@H]3O[C@@H](n4cnc5c(N)ncnc54)[C@H](OP(=O)([O-])[O-])[C@@H]3O)[C@@H](O)[C@H]2O)C=CC1
- H(+) [hydron]: CHEBI:15378; formula H, charge 1; SMILES [H+]
Right side:
- 2 x 1,2-naphthosemiquinone: CHEBI:234268; formula C10H7O2, charge 0; SMILES [O]c1ccc2ccccc2c1O
- NADP(+) [NADP(3−)]: CHEBI:58349; formula C21H25N7O17P3, charge -3; SMILES NC(=O)c1ccc[n+]([C@@H]2O[C@H](COP(=O)([O-])OP(=O)([O-])OC[C@H]3O[C@@H](n4cnc5c(N)ncnc54)[C@H](OP(=O)([O-])[O-])[C@@H]3O)[C@@H](O)[C@H]2O)c1
Reaction SMILES (left to right): O=C1C=CC2=CC=CC=C2C1=O.O=C1C=CC2=CC=CC=C2C1=O.NC(=O)C1=CN([C@@H]2O[C@H](COP(=O)([O-])OP(=O)([O-])OC[C@H]3O[C@@H](N4C=NC5=C4N=CN=C5N)[C@H](OP(=O)([O-])[O-])[C@@H]3O)[C@@H](O)[C@H]2O)C=CC1.[H+]>>[O]C1=C(O)C2=CC=CC=C2C=C1.[O]C1=C(O)C2=CC=CC=C2C=C1.NC(=O)C1=CC=C[N+]([C@@H]2O[C@H](COP(=O)([O-])OP(=O)([O-])OC[C@H]3O[C@@H](N4C=NC5=C4N=CN=C5N)[C@H](OP(=O)([O-])[O-])[C@@H]3O)[C@@H](O)[C@H]2O)=C1
Status: approved, chemically balanced.

Enzymes curated in Swiss-Prot (17 proteins, 13 organisms):
- Bos taurus (Bovine): CRYZ, Zeta-crystallin (O97764; experimental; PMID:9154917)
- Cavia porcellus (Guinea pig): CRYZ, Zeta-crystallin (P11415; experimental; PMID:9154917)
- Homo sapiens (Human): CRYZ, Zeta-crystallin (Q08257; experimental; PMID:17497241); TP53I3, Quinone oxidoreductase PIG3 (Q53FA7; physiological direction left-to-right; experimental; PMID:19349281); VAT1, NADPH-dependent quinone oxidoreductase VAT1 (Q99536; experimental; PMID:33483563)
- Saccharomyces cerevisiae (strain ATCC 204508 / S288c) (Baker's yeast): ZTA1, Zeta-crystallin (P38230; experimental; PMID:17497241, PMID:21820057)
- Danio rerio (Zebrafish) (Brachydanio rerio): vat1, NADPH-dependent quinone oxidoreductase VAT1 (Q8JFV8; by similarity)
- Lama guanicoe (Guanaco) (Lama glama guanicoe): CRYZ, Zeta-crystallin (Q28452; by similarity)
- Leishmania amazonensis: Zeta-crystallin (P42865; by similarity)
- Mus musculus (Mouse): Cryz, Zeta-crystallin (P47199; by similarity); Vat1, NADPH-dependent quinone oxidoreductase VAT1 (Q62465; by similarity)
- Pongo abelii (Sumatran orangutan) (Pongo pygmaeus abelii): CRYZ, Zeta-crystallin (Q5R4S7; by similarity)
- Rattus norvegicus (Rat): Vat1, NADPH-dependent quinone oxidoreductase VAT1 (Q3MIE4; by similarity); Cryz, Zeta-crystallin (Q6AYT0; by similarity)
- Schizosaccharomyces pombe (strain 972 / ATCC 24843) (Fission yeast): zta1, Zeta-crystallin (O74489; by similarity)
- Sus scrofa (Pig): CRYZ, Zeta-crystallin (Q0MVN8; by similarity)
- Verticillium dahliae (strain VdLs.17 / ATCC MYA-4575 / FGSC 10137) (Verticillium wilt): PKS9, Quinone oxidoreductase PKS9 (G2XER7; physiological direction left-to-right; by similarity)

Literature: PMID:1370456
